Reaction: Pectate <-> Pectate + 4-(4-Deoxy-alpha-D-gluc-4-enuronosyl)-D-galacturonate (SABIO-RK)